MNXR180886: alpha-1,3-glucosyltransferase (doldpglcnacglcnacman(man(manman)manman)manmanmanglcglc)

Reaction: Dolichyl beta-D-glucosyl phosphate + PP-Dol(-a1)GlcNAc(4-b1)GlcNAc(4-b1)Man[(6-a1)Man[(6-a1)Man(2-a1)Man](3-a1)Man(2-a1)Man](3-a1)Man(2-a1)Man(2-a1)Man(3-a1)Glc = dolichyl phosphate + PP-Dol(-a1)GlcNAc(4-b1)GlcNAc(4-b1)Man[(6-a1)Man[(6-a1)Man(2-a1)Man](3-a1)Man(2-a1)Man](3-a1)Man(2-a1)Man(2-a1)Man(3-a1)Glc(3-a1)Glc
Not balanced or not checked.
Compounds:
- Dolichyl beta-D-glucosyl phosphate (MNXM1103974; seedM:cpd11831)
- PP-Dol(-a1)GlcNAc(4-b1)GlcNAc(4-b1)Man[(6-a1)Man[(6-a1)Man(2-a1)Man](3-a1)Man(2-a1)Man](3-a1)Man(2-a1)Man(2-a1)Man(3-a1)Glc (MNXM148450; biggM:doldpglcnacglcnacman_man_manman_manman_manmanmanglc)
- dolichyl phosphate (MNXM1107957; chebi:16214), C25H45O4P, charge 0, SMILES CC(C)=CCC/C(C)=C/CC/C(C)=C/CC/C(C)=C\CCC(C)CCOP(=O)(O)O
- PP-Dol(-a1)GlcNAc(4-b1)GlcNAc(4-b1)Man[(6-a1)Man[(6-a1)Man(2-a1)Man](3-a1)Man(2-a1)Man](3-a1)Man(2-a1)Man(2-a1)Man(3-a1)Glc(3-a1)Glc (MNXM148451; biggM:doldpglcnacglcnacman_man_manman_manman_manmanmanglcglc)

The same reaction in each source database:
- ModelSEED rxn35289 (alpha-1,3-glucosyltransferase (doldpglcnacglcnacman(man(manman)manman)manmanmanglcglc); R_DOLPGT2): Dolichyl beta-D-glucosyl phosphate + PP-Dol(-a1)GlcNAc(4-b1)GlcNAc(4-b1)Man[(6-a1)Man[(6-a1)Man(2-a1)Man](3-a1)Man(2-a1)Man](3-a1)Man(2-a1)Man(2-a1)Man(3-a1)Glc = H+ + Dolichyl phosphate + PP-Dol(-a1)GlcNAc(4-b1)GlcNAc(4-b1)Man[(6-a1)Man[(6-a1)Man(2-a1)Man](3-a1)Man(2-a1)Man](3-a1)Man(2-a1)Man(2-a1)Man(3-a1)Glc(3-a1)Glc
